YRF1-1 (SGD:S000002953)
GO-CAM causal activity model. Organism: Saccharomyces cerevisiae S288C.

Annotated activities:
- YRF1-1 has DNA helicase activity [PMID 9837911]
- YRF1-1 acts in telomere maintenance via recombination [PMID 9837911]
Other statements:
- YRF1-1 (located in nucleus) [PMID 9837911]